Curated chemical-gene interactions, Comparative Toxicogenomics Database
Organism: Homo sapiens

The compound results in decreased activity of protein:
- CYP1A2 (PMID 15916432)

Compound: 2-methoxynaphthalene (MeSH C082155)
